polymarcine
organism not stated, Comparative Toxicogenomics Database, MeSH C008971

Polymarcine results in decreased expression of:
- CCL2, KDR (PMID 21788198)

Polymarcine affects the expression of:
- PLAUR, SERPINE1 (PMID 21788198)

Polymarcine results in decreased activity of protein:
- TEK (PMID 21788198)
